Equation: D-mannose + ATP = D-mannose 6-phosphate + ADP + H(+)
Left side:
- D-mannose [D-mannopyranose]: CHEBI:4208; formula C6H12O6, charge 0; SMILES OC[C@H]1OC(O)[C@@H](O)[C@@H](O)[C@@H]1O
- ATP [ATP(4−)]: CHEBI:30616; formula C10H12N5O13P3, charge -4; SMILES Nc1ncnc2c1ncn2[C@@H]1O[C@H](COP(=O)([O-])OP(=O)([O-])OP(=O)([O-])[O-])[C@@H](O)[C@H]1O
Right side:
- D-mannose 6-phosphate [D-mannopyranose 6-phosphate(2−)]: CHEBI:58735; formula C6H11O9P, charge -2; SMILES O=P([O-])([O-])OC[C@H]1OC(O)[C@@H](O)[C@@H](O)[C@@H]1O
- ADP [ADP(3−)]: CHEBI:456216; formula C10H12N5O10P2, charge -3; SMILES Nc1ncnc2c1ncn2[C@@H]1O[C@H](COP(=O)([O-])OP(=O)([O-])[O-])[C@@H](O)[C@H]1O
- H(+) [hydron]: CHEBI:15378; formula H, charge 1; SMILES [H+]
Reaction SMILES (left to right): OC[C@H]1OC(O)[C@@H](O)[C@@H](O)[C@@H]1O.NC1=NC=NC2=C1N=CN2[C@@H]1O[C@H](COP(=O)([O-])OP(=O)([O-])OP(=O)([O-])[O-])[C@@H](O)[C@H]1O>>O=P([O-])([O-])OC[C@H]1OC(O)[C@@H](O)[C@@H](O)[C@@H]1O.NC1=NC=NC2=C1N=CN2[C@@H]1O[C@H](COP(=O)([O-])OP(=O)([O-])[O-])[C@@H](O)[C@H]1O.[H+]
Status: approved, chemically balanced.
Specific form of: a D-hexose + ATP = a D-hexose 6-phosphate + ADP + H(+) (RHEA:22740)

Enzymes curated in Swiss-Prot (19 proteins, 15 organisms):
- Aspergillus niger: glkA (Q92407; physiological direction left-to-right; experimental; PMID:8856049)
- Brugia malayi (Filarial nematode worm): Bm4678 (A0A0K0JFP3; physiological direction left-to-right; experimental; PMID:18499511)
- Candida albicans (strain SC5314 / ATCC MYA-2876) (Yeast): HXK1 (Q59RW5; physiological direction left-to-right; experimental; PMID:11298769)
- Homo sapiens (Human): HK1 (P19367; physiological direction left-to-right; by similarity); GCK (P35557; physiological direction left-to-right; experimental; PMID:7742312)
- Kluyveromyces lactis (strain ATCC 8585 / CBS 2359 / DSM 70799 / NBRC 1267 / NRRL Y-1140 / WM37) (Yeast) (Candida sphaerica): GLK1 (Q6CUZ3; physiological direction left-to-right; experimental; PMID:17573926)
- Rattus norvegicus (Rat): Hk1 (P05708; physiological direction left-to-right; experimental; PMID:13211595); Gck (P17712; physiological direction left-to-right; by similarity)
- Schizosaccharomyces pombe (strain 972 / ATCC 24843) (Fission yeast): hxk2 (P50521; physiological direction left-to-right; experimental; PMID:9790975, PMID:8549830); hxk1 (Q09756; physiological direction left-to-right; experimental; PMID:9790975, PMID:8549830)
- Bos taurus (Bovine): HK1 (P27595; physiological direction left-to-right; by similarity)
- Drosophila melanogaster (Fruit fly): Hex-T (Q9NFT7; physiological direction left-to-right; by similarity)
- Mus musculus (Mouse): Hk1 (P17710; physiological direction left-to-right; by similarity); Gck (P52792; physiological direction left-to-right; by similarity)
- Plasmodium falciparum: HK (Q02155; physiological direction left-to-right; by similarity)
- Pongo abelii (Sumatran orangutan) (Pongo pygmaeus abelii): HK1 (Q5RC71; physiological direction left-to-right; by similarity)
- Schistosoma mansoni (Blood fluke): (Q26609; physiological direction left-to-right; by similarity)
- Segatella bryantii (Prevotella bryantii): (P82680)
- Toxoplasma gondii: HXK (Q969A8; physiological direction left-to-right; by similarity)

Literature: PMID:13242546, PMID:4557975, PMID:11283299

Enzyme classification: EC 2.7.1.1, hexokinase; EC 2.7.1.7, mannokinase
Gene Ontology function: GO:0019158 mannokinase activity
Cross-references: EcoCyc MANNKIN-RXN; MetaCyc MANNKIN-RXN; Reactome R-HSA-9909159.1; KEGG R01326
Rhea entry RHEA:11028.
